# TREML2
Organism: Homo sapiens
Protein name: Trem-like transcript 2 protein

Ligands in cell-cell communication lists:
- CD276 (CD276 antigen): listed by CellChatDB v2, CellPhoneDB v5, OmniPath ligrecextra; CD276 signalling; cell-cell contact; ligand-receptor; PMID 31044564
- HAPLN1 (Hyaluronan and proteoglycan link protein 1): listed by Cellinker (via LIANA), LIANA consensus, NicheNet v2
- LTF (Lactotransferrin): listed by Cellinker (via LIANA), LIANA consensus, NicheNet v2
- LRRTM2 (Leucine-rich repeat transmembrane neuronal protein 2): listed by Cellinker (via LIANA), NicheNet v2
- ADGRF5 (Adhesion G protein-coupled receptor F5): listed by NicheNet v2
- ANTXR1 (Anthrax toxin receptor 1): listed by NicheNet v2